Organism: Listeria seeligeri serovar 1/2b (strain ATCC 35967 / DSM 20751 / CCM 3970 / CCUG 15530 / CIP 100100 / LMG 11386 / NCTC 11856 / SLCC 3954 / 1120)

Member: Cobalt transport protein CbiM, gene cbiM (lse_1083), UniProt D3UMA1
  Location: Cell membrane; Multi-pass membrane protein
  Function: Part of the energy-coupling factor (ECF) transporter complex CbiMNOQ involved in cobalt import.
  Evidence for the pathway: by sequence model

Pathway: adenosylcobalamin biosynthesis (cofactor biosynthesis) in Listeria seeligeri serovar 1/2b (strain ATCC 35967 / DSM 20751 / CCM 3970 / CCUG 15530 / CIP 100100 / LMG 11386 / NCTC 11856 / SLCC 3954 / 1120).
